NUP107 (nucleoporin 107kDa)
Signalling relations curated in SPIKE. Organism: Homo sapiens.

Member of: Nup107 complex  (complex)
Upstream: ATR regulates (effect not stated) NUP107 by phosphorylation. Stokes et al (Comb Lab) [Stokes 2007, PMID 18077418]
Upstream: ATM regulates (effect not stated) NUP107 by phosphorylation [Matsuoka 2007, PMID 17525332]
Interacts with: NUP133 (Y2H) [PMID 17145710]; NUP98 (Y2H) [PMID 17145710]; NUP160 (Y2H) [PMID 17145710]; NUP93 (IP) [PMID 17235358]; AHCTF1 (IP) [PMID 17235358]